Organism: Pediococcus pentosaceus ATCC 25745
Source: RegPrecise 3
Regulator type: RNA regulatory element
Size: 1 genes in 1 operons
Method: comparative genomics reconstruction; positions are relative to the first gene's start codon

Regulated operons:
Operon argS
  Element: ATTAGTAGGGTAGTA... at -214 (score 71.3)
  argS (PEPE_0669): Arginyl-tRNA synthetase (EC 6.1.1.19)

Regulon: T-box(Arg) regulon
Biological process: Amino acid metabolism
Effector: Arg-tRNA
Regulator family: RF00230
Regulog: T-box(Arg) - Lactobacillaceae
